Pathway: L-threonine biosynthesis
Organism: Afipia carboxidovorans (strain ATCC 49405 / DSM 1227 / KCTC 32145 / OM5) (Oligotropha carboxidovorans)

Class: Amino-acid biosynthesis

Sub-pathway: L-threonine from L-aspartate
Step 4 of 5: Homoserine kinase, gene thrB (OCAR_7330), UniProt B6JJ40, EC 2.7.1.39
  L-homoserine + ATP = O-phospho-L-homoserine + ADP + H(+) [RHEA:13985]
  Evidence for the pathway: by sequence model
